CDP-diacylglycerol--glycerol-3-phosphate 3-phosphatidyltransferase, mitochondrial (gene PGS1, UniProt Q2KJ28, BMDBP00078) (part 16 of 16)

Organism: Bos taurus

Pathways
Cardiolipin Biosynthesis CL(22:5(7Z,10Z,13Z,16Z,19Z)/22:6(4Z,7Z,10Z,13Z,16Z,19Z)/22:6(4Z,7Z,10Z,13Z,16Z,19Z)/22:6(4Z,7Z,10Z,13Z,16Z,19Z)) (SMP0080352); Cardiolipin Biosynthesis CL(22:6(4Z,7Z,10Z,13Z,16Z,19Z)/16:0/22:6(4Z,7Z,10Z,13Z,16Z,19Z)/16:0) (SMP0080353); Cardiolipin Biosynthesis CL(22:6(4Z,7Z,10Z,13Z,16Z,19Z)/16:0/22:6(4Z,7Z,10Z,13Z,16Z,19Z)/16:1(9Z)) (SMP0080354); Cardiolipin Biosynthesis CL(22:6(4Z,7Z,10Z,13Z,16Z,19Z)/16:0/22:6(4Z,7Z,10Z,13Z,16Z,19Z)/18:0) (SMP0080355); Cardiolipin Biosynthesis CL(22:6(4Z,7Z,10Z,13Z,16Z,19Z)/16:0/22:6(4Z,7Z,10Z,13Z,16Z,19Z)/18:1(11Z)) (SMP0080356); Cardiolipin Biosynthesis CL(22:6(4Z,7Z,10Z,13Z,16Z,19Z)/16:0/22:6(4Z,7Z,10Z,13Z,16Z,19Z)/18:1(9Z)) (SMP0080357); Cardiolipin Biosynthesis CL(22:6(4Z,7Z,10Z,13Z,16Z,19Z)/16:0/22:6(4Z,7Z,10Z,13Z,16Z,19Z)/18:2(9Z,12Z)) (SMP0080358); Cardiolipin Biosynthesis CL(22:6(4Z,7Z,10Z,13Z,16Z,19Z)/16:0/22:6(4Z,7Z,10Z,13Z,16Z,19Z)/20:4(5Z,8Z,11Z,14Z)) (SMP0080359); Cardiolipin Biosynthesis CL(22:6(4Z,7Z,10Z,13Z,16Z,19Z)/16:0/22:6(4Z,7Z,10Z,13Z,16Z,19Z)/22:5(4Z,7Z,10Z,13Z,16Z)) (SMP0080360); Cardiolipin Biosynthesis CL(22:6(4Z,7Z,10Z,13Z,16Z,19Z)/16:0/22:6(4Z,7Z,10Z,13Z,16Z,19Z)/22:5(7Z,10Z,13Z,16Z,19Z)) (SMP0080361); Cardiolipin Biosynthesis CL(22:6(4Z,7Z,10Z,13Z,16Z,19Z)/16:0/22:6(4Z,7Z,10Z,13Z,16Z,19Z)/22:6(4Z,7Z,10Z,13Z,16Z,19Z)) (SMP0080362); Cardiolipin Biosynthesis CL(22:6(4Z,7Z,10Z,13Z,16Z,19Z)/16:1(9Z)/22:6(4Z,7Z,10Z,13Z,16Z,19Z)/16:1(9Z)) (SMP0080363); Cardiolipin Biosynthesis CL(22:6(4Z,7Z,10Z,13Z,16Z,19Z)/16:1(9Z)/22:6(4Z,7Z,10Z,13Z,16Z,19Z)/18:1(11Z)) (SMP0080364); Cardiolipin Biosynthesis CL(22:6(4Z,7Z,10Z,13Z,16Z,19Z)/16:1(9Z)/22:6(4Z,7Z,10Z,13Z,16Z,19Z)/18:1(9Z)) (SMP0080365); Cardiolipin Biosynthesis CL(22:6(4Z,7Z,10Z,13Z,16Z,19Z)/16:1(9Z)/22:6(4Z,7Z,10Z,13Z,16Z,19Z)/18:2(9Z,12Z)) (SMP0080366); Cardiolipin Biosynthesis CL(22:6(4Z,7Z,10Z,13Z,16Z,19Z)/16:1(9Z)/22:6(4Z,7Z,10Z,13Z,16Z,19Z)/20:4(5Z,8Z,11Z,14Z)) (SMP0080367); Cardiolipin Biosynthesis CL(22:6(4Z,7Z,10Z,13Z,16Z,19Z)/16:1(9Z)/22:6(4Z,7Z,10Z,13Z,16Z,19Z)/22:5(4Z,7Z,10Z,13Z,16Z)) (SMP0080368); Cardiolipin Biosynthesis CL(22:6(4Z,7Z,10Z,13Z,16Z,19Z)/16:1(9Z)/22:6(4Z,7Z,10Z,13Z,16Z,19Z)/22:5(7Z,10Z,13Z,16Z,19Z)) (SMP0080369); Cardiolipin Biosynthesis CL(22:6(4Z,7Z,10Z,13Z,16Z,19Z)/16:1(9Z)/22:6(4Z,7Z,10Z,13Z,16Z,19Z)/22:6(4Z,7Z,10Z,13Z,16Z,19Z)) (SMP0080370); Cardiolipin Biosynthesis CL(22:6(4Z,7Z,10Z,13Z,16Z,19Z)/18:0/22:6(4Z,7Z,10Z,13Z,16Z,19Z)/16:1(9Z)) (SMP0080371); Cardiolipin Biosynthesis CL(22:6(4Z,7Z,10Z,13Z,16Z,19Z)/18:0/22:6(4Z,7Z,10Z,13Z,16Z,19Z)/18:0) (SMP0080372); Cardiolipin Biosynthesis CL(22:6(4Z,7Z,10Z,13Z,16Z,19Z)/18:0/22:6(4Z,7Z,10Z,13Z,16Z,19Z)/18:1(11Z)) (SMP0080373); Cardiolipin Biosynthesis CL(22:6(4Z,7Z,10Z,13Z,16Z,19Z)/18:0/22:6(4Z,7Z,10Z,13Z,16Z,19Z)/18:1(9Z)) (SMP0080374); Cardiolipin Biosynthesis CL(22:6(4Z,7Z,10Z,13Z,16Z,19Z)/18:0/22:6(4Z,7Z,10Z,13Z,16Z,19Z)/18:2(9Z,12Z)) (SMP0080375); Cardiolipin Biosynthesis CL(22:6(4Z,7Z,10Z,13Z,16Z,19Z)/18:0/22:6(4Z,7Z,10Z,13Z,16Z,19Z)/20:4(5Z,8Z,11Z,14Z)) (SMP0080376); Cardiolipin Biosynthesis CL(22:6(4Z,7Z,10Z,13Z,16Z,19Z)/18:0/22:6(4Z,7Z,10Z,13Z,16Z,19Z)/22:5(4Z,7Z,10Z,13Z,16Z)) (SMP0080377); Cardiolipin Biosynthesis CL(22:6(4Z,7Z,10Z,13Z,16Z,19Z)/18:0/22:6(4Z,7Z,10Z,13Z,16Z,19Z)/22:5(7Z,10Z,13Z,16Z,19Z)) (SMP0080378); Cardiolipin Biosynthesis CL(22:6(4Z,7Z,10Z,13Z,16Z,19Z)/18:0/22:6(4Z,7Z,10Z,13Z,16Z,19Z)/22:6(4Z,7Z,10Z,13Z,16Z,19Z)) (SMP0080379); Cardiolipin Biosynthesis CL(22:6(4Z,7Z,10Z,13Z,16Z,19Z)/18:1(11Z)/22:6(4Z,7Z,10Z,13Z,16Z,19Z)/18:1(11Z)) (SMP0080380); Cardiolipin Biosynthesis CL(22:6(4Z,7Z,10Z,13Z,16Z,19Z)/18:1(11Z)/22:6(4Z,7Z,10Z,13Z,16Z,19Z)/18:1(9Z)) (SMP0080381); Cardiolipin Biosynthesis CL(22:6(4Z,7Z,10Z,13Z,16Z,19Z)/18:1(11Z)/22:6(4Z,7Z,10Z,13Z,16Z,19Z)/18:2(9Z,12Z)) (SMP0080382); Cardiolipin Biosynthesis CL(22:6(4Z,7Z,10Z,13Z,16Z,19Z)/18:1(11Z)/22:6(4Z,7Z,10Z,13Z,16Z,19Z)/20:4(5Z,8Z,11Z,14Z)) (SMP0080383); Cardiolipin Biosynthesis CL(22:6(4Z,7Z,10Z,13Z,16Z,19Z)/18:1(11Z)/22:6(4Z,7Z,10Z,13Z,16Z,19Z)/22:5(4Z,7Z,10Z,13Z,16Z)) (SMP0080384); Cardiolipin Biosynthesis CL(22:6(4Z,7Z,10Z,13Z,16Z,19Z)/18:1(11Z)/22:6(4Z,7Z,10Z,13Z,16Z,19Z)/22:5(7Z,10Z,13Z,16Z,19Z)) (SMP0080385); Cardiolipin Biosynthesis CL(22:6(4Z,7Z,10Z,13Z,16Z,19Z)/18:1(11Z)/22:6(4Z,7Z,10Z,13Z,16Z,19Z)/22:6(4Z,7Z,10Z,13Z,16Z,19Z)) (SMP0080386); Cardiolipin Biosynthesis CL(22:6(4Z,7Z,10Z,13Z,16Z,19Z)/18:1(9Z)/22:6(4Z,7Z,10Z,13Z,16Z,19Z)/18:1(9Z)) (SMP0080387); Cardiolipin Biosynthesis CL(22:6(4Z,7Z,10Z,13Z,16Z,19Z)/18:1(9Z)/22:6(4Z,7Z,10Z,13Z,16Z,19Z)/18:2(9Z,12Z)) (SMP0080388); Cardiolipin Biosynthesis CL(22:6(4Z,7Z,10Z,13Z,16Z,19Z)/18:1(9Z)/22:6(4Z,7Z,10Z,13Z,16Z,19Z)/20:4(5Z,8Z,11Z,14Z)) (SMP0080389); Cardiolipin Biosynthesis CL(22:6(4Z,7Z,10Z,13Z,16Z,19Z)/18:1(9Z)/22:6(4Z,7Z,10Z,13Z,16Z,19Z)/22:5(4Z,7Z,10Z,13Z,16Z)) (SMP0080390); Cardiolipin Biosynthesis CL(22:6(4Z,7Z,10Z,13Z,16Z,19Z)/18:1(9Z)/22:6(4Z,7Z,10Z,13Z,16Z,19Z)/22:5(7Z,10Z,13Z,16Z,19Z)) (SMP0080391); Cardiolipin Biosynthesis CL(22:6(4Z,7Z,10Z,13Z,16Z,19Z)/18:1(9Z)/22:6(4Z,7Z,10Z,13Z,16Z,19Z)/22:6(4Z,7Z,10Z,13Z,16Z,19Z)) (SMP0080392); Cardiolipin Biosynthesis CL(22:6(4Z,7Z,10Z,13Z,16Z,19Z)/18:2(9Z,12Z)/18:1(11Z)/16:1(9Z)) (SMP0080393); Cardiolipin Biosynthesis CL(22:6(4Z,7Z,10Z,13Z,16Z,19Z)/18:2(9Z,12Z)/18:1(11Z)/18:1(11Z)) (SMP0080394); Cardiolipin Biosynthesis CL(22:6(4Z,7Z,10Z,13Z,16Z,19Z)/18:2(9Z,12Z)/18:1(11Z)/18:1(9Z)) (SMP0080395); Cardiolipin Biosynthesis CL(22:6(4Z,7Z,10Z,13Z,16Z,19Z)/18:2(9Z,12Z)/18:1(9Z)/16:1(9Z)) (SMP0080396); Cardiolipin Biosynthesis CL(22:6(4Z,7Z,10Z,13Z,16Z,19Z)/18:2(9Z,12Z)/18:1(9Z)/18:1(11Z)) (SMP0080397); Cardiolipin Biosynthesis CL(22:6(4Z,7Z,10Z,13Z,16Z,19Z)/18:2(9Z,12Z)/18:1(9Z)/18:1(9Z)) (SMP0080398); Cardiolipin Biosynthesis CL(22:6(4Z,7Z,10Z,13Z,16Z,19Z)/18:2(9Z,12Z)/18:2(9Z,12Z)/16:1(9Z)) (SMP0080399); Cardiolipin Biosynthesis CL(22:6(4Z,7Z,10Z,13Z,16Z,19Z)/18:2(9Z,12Z)/18:2(9Z,12Z)/18:1(11Z)) (SMP0080400); Cardiolipin Biosynthesis CL(22:6(4Z,7Z,10Z,13Z,16Z,19Z)/18:2(9Z,12Z)/18:2(9Z,12Z)/18:1(9Z)) (SMP0080401); Cardiolipin Biosynthesis CL(22:6(4Z,7Z,10Z,13Z,16Z,19Z)/18:2(9Z,12Z)/18:2(9Z,12Z)/18:2(9Z,12Z)) (SMP0080402); Cardiolipin Biosynthesis CL(22:6(4Z,7Z,10Z,13Z,16Z,19Z)/18:2(9Z,12Z)/22:6(4Z,7Z,10Z,13Z,16Z,19Z)/18:2(9Z,12Z)) (SMP0080403); Cardiolipin Biosynthesis CL(22:6(4Z,7Z,10Z,13Z,16Z,19Z)/18:2(9Z,12Z)/22:6(4Z,7Z,10Z,13Z,16Z,19Z)/20:4(5Z,8Z,11Z,14Z)) (SMP0080404); Cardiolipin Biosynthesis CL(22:6(4Z,7Z,10Z,13Z,16Z,19Z)/18:2(9Z,12Z)/22:6(4Z,7Z,10Z,13Z,16Z,19Z)/22:5(4Z,7Z,10Z,13Z,16Z)) (SMP0080405); Cardiolipin Biosynthesis CL(22:6(4Z,7Z,10Z,13Z,16Z,19Z)/18:2(9Z,12Z)/22:6(4Z,7Z,10Z,13Z,16Z,19Z)/22:5(7Z,10Z,13Z,16Z,19Z)) (SMP0080406); Cardiolipin Biosynthesis CL(22:6(4Z,7Z,10Z,13Z,16Z,19Z)/18:2(9Z,12Z)/22:6(4Z,7Z,10Z,13Z,16Z,19Z)/22:6(4Z,7Z,10Z,13Z,16Z,19Z)) (SMP0080407); Cardiolipin Biosynthesis CL(22:6(4Z,7Z,10Z,13Z,16Z,19Z)/20:2(11Z,14Z)/18:2(9Z,12Z)/18:2(9Z,12Z)) (SMP0080408); Cardiolipin Biosynthesis CL(22:6(4Z,7Z,10Z,13Z,16Z,19Z)/20:3(5Z,8Z,11Z)/18:2(9Z,12Z)/18:1(11Z)) (SMP0080409); Cardiolipin Biosynthesis CL(22:6(4Z,7Z,10Z,13Z,16Z,19Z)/20:3(5Z,8Z,11Z)/18:2(9Z,12Z)/18:1(9Z)) (SMP0080410); Cardiolipin Biosynthesis CL(22:6(4Z,7Z,10Z,13Z,16Z,19Z)/20:3(5Z,8Z,11Z)/18:2(9Z,12Z)/18:2(9Z,12Z)) (SMP0080411); Cardiolipin Biosynthesis CL(22:6(4Z,7Z,10Z,13Z,16Z,19Z)/20:3(8Z,11Z,14Z)/18:2(9Z,12Z)/18:1(11Z)) (SMP0080412); Cardiolipin Biosynthesis CL(22:6(4Z,7Z,10Z,13Z,16Z,19Z)/20:3(8Z,11Z,14Z)/18:2(9Z,12Z)/18:1(9Z)) (SMP0080413); Cardiolipin Biosynthesis CL(22:6(4Z,7Z,10Z,13Z,16Z,19Z)/20:3(8Z,11Z,14Z)/18:2(9Z,12Z)/18:2(9Z,12Z)) (SMP0080414); Cardiolipin Biosynthesis CL(22:6(4Z,7Z,10Z,13Z,16Z,19Z)/20:4(5Z,8Z,11Z,14Z)/18:3(6Z,9Z,12Z)/18:2(9Z,12Z)) (SMP0080415); Cardiolipin Biosynthesis CL(22:6(4Z,7Z,10Z,13Z,16Z,19Z)/20:4(5Z,8Z,11Z,14Z)/18:3(9Z,12Z,15Z)/18:2(9Z,12Z)) (SMP0080416); Cardiolipin Biosynthesis CL(22:6(4Z,7Z,10Z,13Z,16Z,19Z)/20:4(5Z,8Z,11Z,14Z)/22:6(4Z,7Z,10Z,13Z,16Z,19Z)/20:4(5Z,8Z,11Z,14Z)) (SMP0080417); Cardiolipin Biosynthesis CL(22:6(4Z,7Z,10Z,13Z,16Z,19Z)/20:4(5Z,8Z,11Z,14Z)/22:6(4Z,7Z,10Z,13Z,16Z,19Z)/22:5(4Z,7Z,10Z,13Z,16Z)) (SMP0080418); Cardiolipin Biosynthesis CL(22:6(4Z,7Z,10Z,13Z,16Z,19Z)/20:4(5Z,8Z,11Z,14Z)/22:6(4Z,7Z,10Z,13Z,16Z,19Z)/22:5(7Z,10Z,13Z,16Z,19Z)) (SMP0080419); Cardiolipin Biosynthesis CL(22:6(4Z,7Z,10Z,13Z,16Z,19Z)/20:4(5Z,8Z,11Z,14Z)/22:6(4Z,7Z,10Z,13Z,16Z,19Z)/22:6(4Z,7Z,10Z,13Z,16Z,19Z)) (SMP0080420); Cardiolipin Biosynthesis CL(22:6(4Z,7Z,10Z,13Z,16Z,19Z)/20:4(8Z,11Z,14Z,17Z)/18:3(6Z,9Z,12Z)/18:2(9Z,12Z)) (SMP0080421); Cardiolipin Biosynthesis CL(22:6(4Z,7Z,10Z,13Z,16Z,19Z)/20:4(8Z,11Z,14Z,17Z)/18:3(9Z,12Z,15Z)/18:2(9Z,12Z)) (SMP0080422); Cardiolipin Biosynthesis CL(22:6(4Z,7Z,10Z,13Z,16Z,19Z)/22:5(4Z,7Z,10Z,13Z,16Z)/22:6(4Z,7Z,10Z,13Z,16Z,19Z)/22:5(4Z,7Z,10Z,13Z,16Z)) (SMP0080423); Cardiolipin Biosynthesis CL(22:6(4Z,7Z,10Z,13Z,16Z,19Z)/22:5(4Z,7Z,10Z,13Z,16Z)/22:6(4Z,7Z,10Z,13Z,16Z,19Z)/22:5(7Z,10Z,13Z,16Z,19Z)) (SMP0080424); Cardiolipin Biosynthesis CL(22:6(4Z,7Z,10Z,13Z,16Z,19Z)/22:5(4Z,7Z,10Z,13Z,16Z)/22:6(4Z,7Z,10Z,13Z,16Z,19Z)/22:6(4Z,7Z,10Z,13Z,16Z,19Z)) (SMP0080425); Cardiolipin Biosynthesis CL(22:6(4Z,7Z,10Z,13Z,16Z,19Z)/22:5(7Z,10Z,13Z,16Z,19Z)/22:6(4Z,7Z,10Z,13Z,16Z,19Z)/22:5(7Z,10Z,13Z,16Z,19Z)) (SMP0080426); Cardiolipin Biosynthesis CL(22:6(4Z,7Z,10Z,13Z,16Z,19Z)/22:5(7Z,10Z,13Z,16Z,19Z)/22:6(4Z,7Z,10Z,13Z,16Z,19Z)/22:6(4Z,7Z,10Z,13Z,16Z,19Z)) (SMP0080427); Cardiolipin Biosynthesis CL(22:6(4Z,7Z,10Z,13Z,16Z,19Z)/22:6(4Z,7Z,10Z,13Z,16Z,19Z)/18:2(9Z,12Z)/18:2(9Z,12Z)) (SMP0080428); Cardiolipin Biosynthesis CL(22:6(4Z,7Z,10Z,13Z,16Z,19Z)/22:6(4Z,7Z,10Z,13Z,16Z,19Z)/22:6(4Z,7Z,10Z,13Z,16Z,19Z)/22:6(4Z,7Z,10Z,13Z,16Z,19Z)) (SMP0080429); Phosphatidylglycerol biosynthesis; Phosphatidylglycerol from CDP-diacylglycerol: step 1/2; Phospholipid Biosynthesis (SMP0087228); Phospholipid metabolism